Regulator: CBX4 (chromobox 4)
Species: Homo sapiens
Database: CollecTRI2
Regulator class: transcription cofactor
Content: signed links from curated resources and from text mining of abstracts (ExTRI2); counts in brackets are statements of an increase or a decrease

Activated targets (18):
- HIF1A (hypoxia inducible factor 1 subunit alpha): ExTRI2 (2 up, 0 down); PMID 24434214, 31581881, 37348765, 24916276
- CCNA2 (cyclin A2): ExTRI2; PMID 31849480
- VEGFA (vascular endothelial growth factor A): ExTRI2 (3 up, 0 down); PMID 32503552, 24434214, 24838576
- CXCR4 (C-X-C motif chemokine receptor 4): ExTRI2; PMID 31724308
- SST (somatostatin): ExTRI2; PMID 7720860
- CTBP1 (C-terminal binding protein 1): ExTRI2; PMID 20361981
- PCNA (proliferating cell nuclear antigen): ExTRI2; PMID 23943028
- CDC20 (cell division cycle 20): ExTRI2 (2 up, 0 down); PMID 35837165
- MMP2 (matrix metallopeptidase 2): ExTRI2; PMID 31724308
- TOP2A (DNA topoisomerase II alpha): ExTRI2 (2 up, 0 down); PMID 32358485, 33564266
- CRH (corticotropin releasing hormone): ExTRI2; PMID 8987779
- TP53 (tumor protein p53): ExTRI2 (3 up, 0 down); PMID 22825850, 24608790
- CCNE2 (cyclin E2): ExTRI2; PMID 23943028
- STAMBP (STAM binding protein): ExTRI2; PMID 19456381
- CDK2 (cyclin dependent kinase 2): ExTRI2 (2 up, 0 down); PMID 31724308, 31849480
- RBBP8 (RB binding protein 8, endonuclease): ExTRI2; PMID 28740167
- AVP (arginine vasopressin): ExTRI2; PMID 8987779
- MMP9 (matrix metallopeptidase 9): ExTRI2; PMID 31724308

Repressed targets (18):
- CORO1A (coronin 1A): ExTRI2; PMID 26711500
- KLF6 (KLF transcription factor 6): ExTRI2 (0 up, 3 down); PMID 32113161, 37095741
- DPP4 (dipeptidyl peptidase 4): ExTRI2 (0 up, 3 down); PMID 35251476, 37828576
- CDKN2D (cyclin dependent kinase inhibitor 2D): ExTRI2; PMID 26711500
- DNMT1 (DNA methyltransferase 1): ExTRI2; PMID 21885019
- GATA6 (GATA binding protein 6): ExTRI2; PMID 20417598
- SOX2 (SRY-box transcription factor 2): ExTRI2; PMID 28839133
- CDH1 (cadherin 1): ExTRI2 (0 up, 3 down); PMID 16061479, 32926159
- CDKN2A (cyclin dependent kinase inhibitor 2A): ExTRI2 (0 up, 5 down); PMID 35251476, 23943028, 26711500
- EZH2 (enhancer of zeste 2 polycomb repressive complex 2 subunit): ExTRI2; PMID 21885019
- BMI1 (BMI1 proto-oncogene, polycomb ring finger): ExTRI2; PMID 31724308, 21885019
- TNFRSF13C (TNF receptor superfamily member 13C): ExTRI2; PMID 36317306
- PDCD1 (programmed cell death 1): ExTRI2 (0 up, 3 down); PMID 37691307
- NANOG (Nanog homeobox): ExTRI2; PMID 28839133
- IL1B (interleukin 1 beta): ExTRI2; PMID 37828576
- BECN1 (beclin 1): ExTRI2; PMID 36267739
- GATA4 (GATA binding protein 4): ExTRI2; PMID 20417598
- RUNX2 (RUNX family transcription factor 2): ExTRI2 (1 up, 3 down); PMID 27864346, 32111827

Targets with no sign in the literature, given a positive sign by the database's default rules (11):
- MYO1H (myosin IH): ExTRI2; PMID 25910506
- SCG2 (secretogranin II): ExTRI2; PMID 7883050
- HSF2 (heat shock transcription factor 2): ExTRI2; PMID 18211895
- PRDM16 (PR/SET domain 16): ExTRI2; PMID 29539416
- SNAI3 (snail family transcriptional repressor 3): ExTRI2; PMID 25910506
- MALAT1 (metastasis associated lung adenocarcinoma transcript 1): ExTRI2; PMID 22078878
- RUNX1 (RUNX family transcription factor 1): ExTRI2; PMID 37427428
- GNRH1 (gonadotropin releasing hormone 1): ExTRI2; PMID 34458005
- TUG1 (taurine up-regulated 1): ExTRI2; PMID 22078878
- RAD51C (RAD51 paralog C): ExTRI2; PMID 27107417
- HNRNPK (heterogeneous nuclear ribonucleoprotein K): ExTRI2; PMID 22825850
